# CcpC regulon

Organism: Oceanobacillus iheyensis HTE831
Source: RegPrecise 3
Regulator type: Transcription factor
Regulation mode: repressor
Size: 2 genes in 2 operons
Method: comparative genomics reconstruction; positions are relative to the first gene's start codon

Regulated operons:
Operon ccpC
  Site: ATAATATATACTTAT at -28 (score 5.2)
  ccpC (OB1497): Transcriptional repressor of citB and citZ, LacI family
Operon citB
  Site: ATAAGATTTTGTTAT at -198 (score 5.4)
  citB (OB1681): Aconitate hydratase ( EC 4.2.1.3 )

Biological process: Citrate metabolism
Effector: Citrate
Regulator family: LysR
Regulator locus tag: OB1497
Regulog: CcpC - Bacillales
